MNXR171129: reaction in the MetaNetX namespace

Reaction: reduced [NADPH--hemoprotein reductase] + (19E)-geissoschizine + O2 = oxidized [NADPH--hemoprotein reductase] + 3,17-didehydrostemmadenine + 2 H2O
Not balanced or not checked.
Compounds:
- reduced [NADPH--hemoprotein reductase] (MNXM1090405; rheaG:11964)
- (19E)-geissoschizine (MNXM733705; chebi:17037), C21H24N2O3, charge 0, SMILES C/C=C1/CN2CCC3=C(NC4=CC=CC=C43)[C@@H]2C[C@@H]1/C(=C/O)C(=O)OC
- O2 (MNXM735438; chebi:15379), O2, charge 0, SMILES O=O
- oxidized [NADPH--hemoprotein reductase] (MNXM1090406; rheaG:11965)
- 3,17-didehydrostemmadenine (MNXM746789; chebi:142668), C21H23N2O3, charge 1, SMILES C/C=C1/C[N+]2=CC[C@@H]1[C@](C=O)(C(=O)OC)C1=C(CC2)C2=C(C=CC=C2)N1
- H2O (WATER; mnx:WATER), H2O, charge 0, SMILES [H]O[H]

The same reaction in each source database:
- Rhea 58516: (19E)-geissoschizine + reduced [NADPH--hemoprotein reductase] + O2 = 3,17-didehydrostemmadenine + oxidized [NADPH--hemoprotein reductase] + 2 H2O
